EC 2.5.1.103: presqualene diphosphate synthase (BRENDA)
Reaction: 2 (2E,6E)-farnesyl diphosphate = presqualene diphosphate + diphosphate
Class: Transferases > Transferring alkyl or aryl groups, other than methyl groups > Transferring alkyl or aryl groups, other than methyl groups (only sub-subclass identified to date)
Synonyms: squalene synthase-like, SSL, SSL-1
BRENDA pathways: C30 carotenoid biosynthesis; cholesterol biosynthesis
KEGG pathways: Biosynthesis of secondary metabolites; Carotenoid biosynthesis; Sesquiterpenoid and triterpenoid biosynthesis; Steroid biosynthesis
MetaCyc pathways: 4,4'-diapolycopenedioate biosynthesis; botryococcenes and methylated squalene biosynthesis; epoxysqualene biosynthesis; hopanoid biosynthesis (bacteria); staphyloxanthin biosynthesis

Niehaus, T.D.; Okada, S.; Devarenne, T.P.; Watt, D.S.; Sviripa, V.; Chappell, J. Identification of unique mechanisms for triterpene biosynthesis in Botryococcus braunii (2011), Proc. Natl. Acad. Sci. USA, 108, 12260-12265.
Organisms: Botryococcus braunii
Protein: SSL-1 (G0Y286) (race B)
Natural substrates and products: 2 (2E,6E)-farnesyl diphosphate -> presqualene diphosphate + diphosphate
Substrates and products: 2 (2E,6E)-farnesyl diphosphate -> presqualene diphosphate + diphosphate (condensation of two molecules of farnesyl diphosphate)
Function: evolution (SSL_1 belongs to the family of squalene synthase-like enzymes. Triterpene metabolism in Botryococcus braunii operates differently from that in other organisms. While squalene synthase, an ancient and likely progenitor to the other Botryococcus triterpene synthases, catalyzes a two-step reaction within a single enzyme unit without intermediate release, yet in Botryococcus braunii, these activities appear to have separated and evolved interdependently for specialized greater triterpene oil production into SSL-1 an SSL-2); metabolism (SSL-1 catalyzes the biosynthesis of presqualene diphosphate. The product presqualene diphosphate is further converted to botryococcene by SSL-3 or to squalene by SSL-2.. While squalene synthase, an ancient and likely progenitor to the other Botryococcus triterpene synthases, catalyzes a two-step reaction within a single enzyme unit without intermediate release, yet in Botryococcus braunii, these activities appear to have separated and evolved interdependently for specialized greater triterpene oil production); bisfarnesyl ether biosynthesis from (2E,6E)-farnesyl diphosphate by SSL-2, overview
Cloning: screening for squalene synthase-like genes, identification of gene SSL-1, DNA and amino acid sequence determmination and analysis, co-expression with SSL-2 leads to30fold increased squalene production
Names used: squalene synthase-like; SSL

Bell, S.A.; Niehaus, T.D.; Nybo, S.E.; Chappell, J. Structure-function mapping of key determinants for hydrocarbon biosynthesis by squalene and squalene synthase-like enzymes from the green alga Botryococcus braunii race B (2014), Biochemistry, 53, 7570-7581 .
Organisms: Botryococcus braunii
Protein: SSL-1 (G0Y286) (race B)
Natural substrates and products: 2 (2E,6E)-farnesyl diphosphate + NADPH + H+ -> diphosphate + presqualene diphosphate + NADP+
Substrates and products: no synthesis of squalene from presqualene diphosphate, analysis of substrate specificity, overview
Cofactors: NADPH
Metals and ions: Mg2+ (required)
Function: metabolism (different enzymes are responsible for botryococcene and squalene biosynthesis in the green alga Botryococcus braunii race B. The specificity for the 1'-1 and 1'-3 linkages is controlled by residues in the active sites that can mediate catalytic specificity. Identification of several amino acid positions contributing to the rearrangement of the cyclopropyl intermediate to squalene, the same positions do not appear to be sufficient to account for the cyclopropyl rearrangement to give botryococcene, overview); proposed catalytic cascades for the enzyme-mediated biosynthesis of squalene and botryococcene, and molecular modeling of Botryococcus braunii botryococcene and squalene synthase enzymes, overview. Substrate docking and molecular modeling
Variants: Y175A (site-sirected mutagenesis, mutant substrate specificity and activity compared to the wild-type); Y175F (site-sirected mutagenesis, mutant substrate specificity and activity compared to the wild-type)
pH optimum: 7.3 (assay at)
Temperature optimum: 37 °C (assay at)
Cloning: gene SSL-1, sequence comparisons, recombinant expression of wild-type and mutant enzymes in Escherichia coli strain BL21(DE3)
Names used: SSL-1

Thapa, H.R.; Naik, M.T.; Okada, S.; Takada, K.; Molnar, I.; Xu, Y.; Devarenne, T.P. A squalene synthase-like enzyme initiates production of tetraterpenoid hydrocarbons in Botryococcus braunii Race L (2016), Nat. Commun., 7, 11198 .
Organisms: Botryococcus braunii, Botryococcus braunii Race L
Natural substrates and products: 2 (2E,6E)-farnesyl diphosphate -> presqualene diphosphate + diphosphate (reaction of enzyme forms squalene synthase and SSL-1) [Botryococcus braunii, Botryococcus braunii Race L]; 2 geranylgeranyl diphosphate -> lycopaoctaene + 2 diphosphate (reaction of enzyme form SSL-2) [Botryococcus braunii, Botryococcus braunii Race L]; presqualene diphosphate + NADPH + H+ -> squalene + NADP+ + diphosphate (reaction of enzyme form SSL-2) [Botryococcus braunii, Botryococcus braunii Race L]
Names used: squalene synthase [Botryococcus braunii]; squalene synthase-like enzyme [Botryococcus braunii]; SSL-1 (isoform) [Botryococcus braunii]; SSL-2 (isoform) [Botryococcus braunii]

Hsu, S.; Browne, D.; Tatli, M.; Devarenne, T.; Stern, D. N-terminal sequences affect expression of triterpene biosynthesis enzymes in Chlamydomonas chloroplasts (2019), Algal Res., 44, 101662 .
Organisms: Chlamydomonas reinhardtii, Chlamydomonas reinhardtii CC-125
Natural substrates and products: 2 (2E,6E)-farnesyl diphosphate -> presqualene diphosphate + diphosphate (reaction of isoform SSL-1) [Chlamydomonas reinhardtii, Chlamydomonas reinhardtii CC-125]
Localisation: chloroplast [Chlamydomonas reinhardtii]
Subunits: x * 45000, SDS-PAGE [Chlamydomonas reinhardtii]
Cloning: expressed as SSL-1-SSL-3 chimera in yeast [Chlamydomonas reinhardtii]
Names used: squalene synthase-like 1 [Chlamydomonas reinhardtii]; SSL-1 (isoform) [Chlamydomonas reinhardtii]